A human signalling or metabolic network element (an asterisk marks a variant)

## Definition
MAD1L1 -> (MAD2L1/2+BUB1B+BUB3) -| (ANAPC+CDC20) -| PTTG -| ESPL1

## Steps
1) MAD1L1 activates (MAD2L1/2+BUB1B+BUB3) ((MAD2L1, MAD2L2)+BUB1B+BUB3).
2) (MAD2L1/2+BUB1B+BUB3) inhibits (ANAPC+CDC20) ((ANAPC1, ANAPC2, CDC27, ANAPC4, ANAPC5, CDC16, ANAPC7, ANAPC10, ANAPC11, CDC26, ANAPC13, CDC23)+CDC20).
3) (ANAPC+CDC20) inhibits PTTG (PTTG1, PTTG2).
4) PTTG inhibits ESPL1.

## Genes
* MAD1L1; mitotic arrest deficient 1 like 1 (GeneID 8379)
* MAD2L1; mitotic arrest deficient 2 like 1 (GeneID 4085)
* MAD2L2; mitotic arrest deficient 2 like 2 (GeneID 10459)
* BUB1B; BUB1 mitotic checkpoint serine/threonine kinase B (GeneID 701)
* BUB3; BUB3, mitotic checkpoint protein (GeneID 9184)
* ANAPC1; anaphase promoting complex subunit 1 (GeneID 64682)
* ANAPC2; anaphase promoting complex subunit 2 (GeneID 29882)
* CDC27; cell division cycle 27 (GeneID 996)
* ANAPC4; anaphase promoting complex subunit 4 (GeneID 29945)
* ANAPC5; anaphase promoting complex subunit 5 (GeneID 51433)
* CDC16; cell division cycle 16 (GeneID 8881)
* ANAPC7; anaphase promoting complex subunit 7 (GeneID 51434)
* ANAPC10; anaphase promoting complex subunit 10 (GeneID 10393)
* ANAPC11; anaphase promoting complex subunit 11 (GeneID 51529)
* CDC26; cell division cycle 26 (GeneID 246184)
* ANAPC13; anaphase promoting complex subunit 13 (GeneID 25847)
* CDC23; cell division cycle 23 (GeneID 8697)
* CDC20; cell division cycle 20 (GeneID 991)
* PTTG1; pituitary tumor-transforming 1 (GeneID 9232)
* PTTG2; pituitary tumor-transforming 2 (GeneID 10744)
* ESPL1; extra spindle pole bodies like 1, separase (GeneID 9700)

Name of this network: Spindle assembly checkpoint signaling
KEGG network element N00493, Homo sapiens
Type: Reference

## Network maps
* Cell cycle (cancer) (nt06230)
* Human T-cell leukemia virus 1 (HTLV-1) (nt06160)

## Pathways
* Cell cycle (hsa04110)

## References
* Ibrahim B. Spindle assembly checkpoint is sufficient for complete Cdc20 sequestering in mitotic control. Comput Struct Biotechnol J 13:320-8 (2015) PMID:25977749
* Zhou J et al. Attachment and tension in the spindle assembly checkpoint. J Cell Sci 115:3547-55 (2002) PMID:12186941
